Listeria monocytogenes 10403S: enzymatic reactions outside pathways, EC 6.4

Source: 10403s_RastCyc

Reactions:
- ATP + acetyl-CoA + bicarbonate <=> H+ + malonyl-CoA + phosphate + ADP (EC 6.4.1.2; ACETYL-COA-CARBOXYLTRANSFER-RXN)
   enzyme: FIG000437: Acetyl-coenzyme A carboxyl transferase beta chain (EC 6.4.1.2), encoded by LMRG_01394
   enzyme: FIG000442: Acetyl-coenzyme A carboxyl transferase alpha chain (EC 6.4.1.2), encoded by LMRG_01395
- bicarbonate + pyruvate + ATP <=> H+ + oxaloacetate + ADP + phosphate (EC 6.4.1.1; PYRUVATE-CARBOXYLASE-RXN)
   enzyme: Pyruvate carboxyl transferase (EC 6.4.1.1), encoded by LMRG_00534
